Alpha-ribazole biosynthesis in Brucella abortus biovar 1 (strain 9-941)

Class: Nucleoside biosynthesis

Sub-pathway: alpha-ribazole from 5,6-dimethylbenzimidazole
Step 1 of 2: Nicotinate-nucleotide--dimethylbenzimidazole phosphoribosyltransferase, gene cobT (BruAb1_0879), UniProt Q57DN9, EC 2.4.2.21
  5,6-dimethylbenzimidazole + nicotinate beta-D-ribonucleotide = alpha-ribazole 5'-phosphate + nicotinate + H(+) [RHEA:11196]
  Evidence for the pathway: by sequence model
